Data on one enzyme class from the literature (BRENDA) (part 4 of 6)
Reaction: phosphoenolpyruvate + D-erythrose 4-phosphate + H2O = 3-deoxy-D-arabino-hept-2-ulosonate 7-phospate + phosphate

Wu, J.; Howe, D.L.; Woodard, R.W. Thermotoga maritima 3-deoxy-D-arabino-heptulosonate 7-phosphate (DAHP) synthase: the ancestral eubacterial DAHP synthase? (2003), J. Biol. Chem., 278, 27525-27531.
Organisms: Thermotoga maritima
Substrates and products: phosphoenolpyruvate + D-erythrose 4-phosphate + H2O -> 3-deoxy-D-erythro-hept-2-ulosonate 7-phosphate + phosphate
Metals and ions: reactivation of EDTA-inactivated enzyme in decreasing order by Zn2+, Cd2+, Mn2+, Cu2+, Co2+, Ni2+; Zn2+
Inhibitors (-): EDTA (inactivation, reactivation in decreasing order by Zn2+, Cd2+, Mn2+, Cu2+, Co2+, Ni2+); L-phenylalanine (1 mM, 32% residual activity); L-tyrosine (1 mM, 23% residual activity); not inhibitory: L-tryptophan, chorismate, shikimate, D-phenylalanine, L-histidine
KM: 0.0095 mM for phosphoenolpyruvate (pH 7.5, 70°C); 0.0117 mM for phosphoenolpyruvate (pH 7.5, 60°C); 0.013 mM for phosphoenolpyruvate (pH 7.5, 50°C); 0.0573 mM for D-erythrose 4-phosphate (pH 7.5, 50°C); 0.138 mM for D-erythrose 4-phosphate (pH 7.5, 60°C); 0.3506 mM for D-erythrose 4-phosphate (pH 7.5, 70°C)
kcat: 2.3 s-1 for phosphoenolpyruvate (pH 7.5, 50°C); 5 s-1 for phosphoenolpyruvate (pH 7.5, 60°C); 7.6 s-1 for phosphoenolpyruvate (pH 7.5, 70°C)
Subunits: tetramer (4 * 38000, SDS-PAGE)
Molecular weight: 38000 Da (4 * 38000, SDS-PAGE); 134000 Da (gel filtration)
pH optimum: 6.3 (60°C)
pH range: 6-7 (more than 90% of maximum activity)
Temperature optimum: 90 °C
Thermal stability: 60 °C (86h, 50% residual activity); 70 °C (21h, 50% residual activity); 80 °C (5h, 50% residual activity)
Renaturation: reactivation of EDTA-inactivated enzyme in decreasing order by Zn2+, Cd2+, Mn2+, Cu2+, Co2+, Ni2+

Furdui, C.; Zhou, L.; Woodard, R.W.; Anderson, K.S. Insights into the mechanism of 3-deoxy-D-arabino-heptulosonate 7-phosphate synthase (Phe) from Escherichia coli using a transient kinetic analysis (2004), J. Biol. Chem., 279, 45618-45625.
Organisms: Escherichia coli
Reaction and mechanism: phosphoenolpyruvate + D-erythrose 4-phosphate + H2O = 3-deoxy-D-arabino-hept-2-ulosonate 7-phosphate + phosphate (product release is rate-limiting, rate constant for product formation is higher with Mn2+ than with Zn2+ or Cu2+. Role of metal ion is to position the amino acids with the appropriate geometry required to coordinate and activate the water molecule)
Metals and ions: Cu2+; Mn2+; Zn2+

Konig, V.; Pfeil, A.; Braus, G.H.; Schneider, T.R. Substrate and metal complexes of 3-deoxy-D-arabino-heptulosonate-7-phosphate synthase from Saccharomyces cerevisiae provide new insights into the catalytic mechanism (2004), J. Mol. Biol., 337, 675-690.
Organisms: Saccharomyces cerevisiae
Reaction and mechanism: phosphoenolpyruvate + D-erythrose 4-phosphate + H2O = 3-deoxy-D-arabino-hept-2-ulosonate 7-phosphate + phosphate (simultaneous presence of a metal ion and phosphoenolpyruvate result in an ordering of the protein into a conformation that is prepared for binding the second substrate erythrose 4-phosphate. Initial step of reaction is a nucleophilic attack of the double bond of phosphoenolpyruvate on the metal-activated carbonyl group of erythrose 4-phosphate)

Shumilin, I.A.; Bauerle, R.; Wu, J.; Woodard, R.W.; Kretsinger, R.H. Crystal structure of the reaction complex of 3-deoxy-D-arabino-heptulosonate-7-phosphate synthase from Thermotoga maritima refines the catalytic mechanism and indicates a new mechanism of allosteric regulation (2004), J. Mol. Biol., 341, 455-466.
Organisms: Thermotoga maritima
Reaction and mechanism: phosphoenolpyruvate + D-erythrose 4-phosphate + H2O = 3-deoxy-D-arabino-hept-2-ulosonate 7-phosphate + phosphate (mechanism)
Inhibitors (-): phenylalanine; tyrosine
Subunits: tetramer (crystallization data)
Crystal structure: crystals grown in presence of phosphoenolpyruvate and Cd2+, soaked with erythrose 4-phosphate

Schofield, L.R.; Patchett, M.L.; Parker, E.J. Expression, purification, and characterization of 3-deoxy-D-arabino-heptulosonate 7-phosphate synthase from Pyrococcus furiosus (2004), Protein Expr. Purif., 34, 17-27.
Organisms: Pyrococcus furiosus
Substrates and products: phosphoenolpyruvate + D-erythrose 4-phosphate + H2O -> 3-deoxy-D-arabino-hept-2-ulosonate 7-phosphate + phosphate
Metals and ions: Mn2+ (assay with 0.1 mM); EDTA-inactivated enzyme, restoration in decreasing order of effectiveness by Zn2+, Cd2+, Mn2+, Co2+, Ni2+, Ca2+, Hg2+, Cu2+
Inhibitors (-): EDTA (inactivation, restoration in decreasing order of effectiveness by Zn2+, Cd2+, Mn2+, Co2+, Ni2+, Ca2+, Hg2+, Cu2+); resistant to denaturation by sodium dodecyl sulfate, not inhibitory: phenylalanine, tyrosine, tryptophan
KM: 0.028 mM for D-erythrose 4-phosphate (60°C, pH 6.8); 0.12 mM for phosphoenolpyruvate (60°C, pH 6.8)
kcat: 1.5 s-1 for phosphoenolpyruvate (60°C, pH 6.8)
Subunits: dimer (2 * 29226, ESI-MS, 2 * 29224, calculated)
Molecular weight: 5700 Da (gel filtration); 29224 Da (2 * 29226, ESI-MS, 2 * 29224, calculated); 29226 Da (2 * 29226, ESI-MS, 2 * 29224, calculated); 58450 Da (ESI-MS)
Temperature range: 58 °C
Thermal stability: 60 °C (30 min, presence of phosphoenolpyruvate, stable); 70 °C (30 min, presence of phosphoenolpyruvate, stable); 95 °C (presence of 0.1 mM Mn2+, 130 min, 50% residual activity, absence of Mn2+, 3 min, 50% residual activity)
Stability: resistant to denaturation by sodium dodecyl sulfate
Renaturation: EDTA-inactivated enzyme, restoration in decreasing order of effectiveness by Zn2+, Cd2+, Mn2+, Co2+, Ni2+, Ca2+, Hg2+, Cu2+

Rizzi, C.; Frazzon, J.; Ely, F.; Weber, P.G.; da Fonseca, I.O.; Gallas, M.; Oliveira, J.S.; Mendes, M.A.; de Souza, B.M.; Palma, M.S.; Santos, D.S.; Basso, L.A. DAHP synthase from Mycobacterium tuberculosis H37Rv: cloning, expression, and purification of functional enzyme (2005), Protein Expr. Purif., 40, 23-30.
Organisms: Mycobacterium tuberculosis, Mycobacterium tuberculosis H37Rv
Activators (+): beta-mercaptoethanol [Mycobacterium tuberculosis]
Subunits: N-terminal amino acid sequence [Mycobacterium tuberculosis]; pentamer (5 * 50511, ESI-MS, 5 * 50640, calculated) [Mycobacterium tuberculosis]
Molecular weight: 50511 Da (5 * 50511, ESI-MS, 5 * 50640, calculated) [Mycobacterium tuberculosis]; 50640 Da (5 * 50511, ESI-MS, 5 * 50640, calculated) [Mycobacterium tuberculosis]; 253000 Da (gel filtration) [Mycobacterium tuberculosis]
Stability: -80°C, stable for at least 2 months [Mycobacterium tuberculosis]
Purification: recombinant enzyme [Mycobacterium tuberculosis]

Williamson, R.M.; Pietersma, A.L.; Jameson, G.B.; Parker, E.J. Stereospecific deuteration of 2-deoxyerythrose 4-phosphate using 3-deoxy-D-arabino-heptulosonate 7-phosphate synthase (2005), Bioorg. Med. Chem. Lett., 15, 2339-2342.
Organisms: Escherichia coli
Substrates and products: phosphoenolpyruvate + (3S)-2-deoxyerythrose 4-phosphate + H2O => (5S)-[5H]-3,5-dideoxy-D-arabinoheptulosonate 7-phosphate + phosphate; phosphoenolpyruvate + D-erythrose 4-phosphate + H2O => 2-dehydro-3-deoxy-D-arabino-heptonate 7-phosphate + phosphate
Metals and ions: Mn2+ (0.06 mM, required)
KM: 0.021 mM for D-erythrose 4-phosphate (pH 6.8); 0.65 mM for (3S)-2-deoxyerythrose 4-phosphate (pH 6.8)
kcat: 0.233 s-1 for (3S)-2-deoxyerythrose 4-phosphate (pH 6.8); 1.183 s-1 for D-erythrose 4-phosphate (pH 6.8); 6.08 s-1 for D-erythrose 4-phosphate (pH 6.8)

Walker, S.R.; Parker, E.J. Synthesis and evaluation of a mechanism-based inhibitor of a 3-deoxy-D-arabino heptulosonate 7-phosphate synthase (2006), Bioorg. Med. Chem. Lett., 16, 2951-2954.
Organisms: Escherichia coli
Substrates and products: phosphoenolpyruvate + D-erythrose 4-phosphate + H2O -> 2-dehydro-3-deoxy-D-arabino-heptonate 7-phosphate + phosphate
Metals and ions: Mn2+ (required)
Inhibitors (-): tetraammonium (((carboxymethyl)[(2S,3R,4S)-2,3,4-trihydroxy-5-(phosphonatooxy)pentyl]amino)methyl)phosphonate (IC50: 0.0066 mM)
IC50: 0.0066 mM for tetraammonium (((carboxymethyl)[(2S,3R,4S)-2,3,4-trihydroxy-5-(phosphonatooxy)pentyl]amino)methyl)phosphonate (IC50: 0.0066 mM)

Wu, J.; Woodard, R.W. New insights into the evolutionary links relating to the 3-deoxy-D-arabino-heptulosonate 7-phosphate synthase subfamilies (2006), J. Biol. Chem., 281, 4042-4048.
Organisms: Bacillus subtilis, Porphyromonas gingivalis
Substrates and products: phosphoenolpyruvate + D-erythrose 4-phosphate + H2O -> 2-dehydro-3-deoxy-D-arabino-heptonate 7-phosphate + phosphate [Bacillus subtilis, Porphyromonas gingivalis]
Inhibitors (-): chorismate (IC50: 1 mM) [Bacillus subtilis]; prephenate (IC50: 0.1 mM) [Bacillus subtilis]
IC50: 0.1 mM for prephenate (IC50: 0.1 mM) [Bacillus subtilis]; 1 mM for chorismate (IC50: 1 mM) [Bacillus subtilis]
KM: 0.1415 mM for phosphoenolpyruvate (at 37°C) [Bacillus subtilis]; 1.4 mM for D-erythrose 4-phosphate (at 37°C) [Bacillus subtilis]; 2.724 mM for phosphoenolpyruvate (at 37°C) [Porphyromonas gingivalis]; 3.638 mM for D-erythrose 4-phosphate (at 37°C) [Porphyromonas gingivalis]
pH optimum: 9 [Bacillus subtilis]
Cloning: expressed in Escherichia coli [Bacillus subtilis, Porphyromonas gingivalis]

Sato, K.; Mase, K.; Nakano, Y.; Nishikubo, N.; Sugita, R.; Tsuboi, Y.; Kajita, S.; Zhou, J.; Kitano, H.; Katayama, Y. 3-Deoxy-D-arabino-heptulosonate 7-phosphate synthase is regulated for the accumulation of polysaccharide-linked hydroxycinnamoyl esters in rice (Oryza sativa L.) internode cell walls (2006), Plant Cell Rep., 25, 676-688.
Organisms: Oryza sativa
Substrates and products: phosphoenolpyruvate + D-erythrose 4-phosphate + H2O -> 2-dehydro-3-deoxy-D-arabino-heptonate 7-phosphate + phosphate
Metals and ions: Mn2+ (dependent)
Localisation: chloroplast
Source tissue: internode

Helmstaedt, K.; Strittmatter, A.; Lipscomb, W.N.; Braus, G.H. Evolution of 3-deoxy-D-arabino-heptulosonate-7-phosphate synthase-encoding genes in the yeast Saccharomyces cerevisiae (2005), Proc. Natl. Acad. Sci. USA, 102, 9784-9789.
Organisms: Saccharomyces cerevisiae
Substrates and products: phosphoenolpyruvate + D-erythrose 4-phosphate + H2O -> 2-dehydro-3-deoxy-D-arabino-heptonate 7-phosphate + phosphate
Inhibitors (-): L-tyrosine (almost complete inhibition at 0.5 mM); not inhibited by tryptophan
Variants: P165G (inhibited by tryptophan); Q302R (inhibited by tryptophan); S195A (inhibited by tryptophan)

Ran, N.; Frost, J.W. Directed evolution of 2-keto-3-deoxy-6-phosphogalactonate aldolase to replace 3-deoxy-D-arabino-heptulosonic acid 7-phosphate synthase (2007), J. Am. Chem. Soc., 129, 6130-6139.
Organisms: Escherichia coli
Substrates and products: phosphoenolpyruvate + D-erythrose 4-phosphate + H2O -> 2-dehydro-3-deoxy-D-arabino-heptonate 7-phosphate + phosphate
Variants: KDPGal aldolase mutant EC03-1 (F33I/D58N/Q72H/A75V/V85A/V154F) develops increased DAHP synthase activity

Liu, Y.J.; Li, P.P.; Zhao, K.X.; Wang, B.J.; Jiang, C.Y.; Drake, H.L.; Liu, S.J. Corynebacterium glutamicum contains 3-deoxy-D-arabino-heptulosonate 7-phosphate synthases that display novel biochemical features (2008), Appl. Environ. Microbiol., 74, 5497-5503.
Organisms: Corynebacterium glutamicum
Substrates and products: phosphoenolpyruvate + D-erythrose 4-phosphate + H2O -> 2-dehydro-3-deoxy-D-arabino-heptonate 7-phosphate + phosphate
Metals and ions: Co2+ (90.6% increase of activity at 2 mM for isozyme NCgl0950 DAHP synthase, 31.8% increase of activity at 2 mM for isozyme NCgl2098 DAHP synthase); Mn2+ (257.5% increase of activity at 2 mM for isozyme NCgl0950 DAHP synthase, 1343.3% increase of activity at 2 mM for isozyme NCgl2098 DAHP synthase); Mg2+ and Ni2+ are not stimulatory
Inhibitors (-): EDTA (22.7% residual activity at 2 mM EDTA for isozyme NCgl0950 DAHP synthase, 49.1% residual activity at 2 mM EDTA for isozyme NCgl2098 DAHP synthase); L-Phe (NCgl0950 DAHP synthase is sensitive to feedback inhibition with 29.1 to 38.8% inhibition at 2 mM, NCgl2098 DAHP synthase is insensitive); L-Trp (NCgl0950 DAHP synthase is sensitive to feedback inhibition, NCgl2098 DAHP synthase is slightly sensitive to feedback inhibition with 10-15% decrease of activity at 5 mM L-Trp); L-Tyr (NCgl0950 DAHP synthase is sensitive to feedback inhibition with 80% loss of activity at 0.03 mM, NCgl2098 DAHP synthase is insensitive, Tyr-linked inhibition is competitive to phophoenolpyruvate)
KM: 0.16 mM for phosphoenolpyruvate (isozyme NCgl0950 DAHP synthase, in 50 mM Tris-HCl buffer, pH 7.5, at 30°C); 0.29 mM for D-erythrose 4-phosphate (isozyme NCgl0950 DAHP synthase, in 50 mM Tris-HCl buffer, pH 7.5, at 30°C); 2.17 mM for D-erythrose 4-phosphate (isozyme NCgl2098 DAHP synthase, in 50 mM Tris-HCl buffer, pH 7.5,at 30°C); 8.52 mM for phosphoenolpyruvate (isozyme NCgl2098 DAHP synthase, in 50 mM Tris-HCl buffer, pH 7.5, at 30°C)
kcat: 0.3 s-1 for D-erythrose 4-phosphate (isozyme NCgl0950 DAHP synthase, in 50 mM Tris-HCl buffer, pH 7.5, at 30°C); 0.35 s-1 for phosphoenolpyruvate (isozyme NCgl0950 DAHP synthase, in 50 mM Tris-HCl buffer, pH 7.5, at 30°C); 1.14 s-1 for D-erythrose 4-phosphate (isozyme NCgl2098 DAHP synthase, in 50 mM Tris-HCl buffer, pH 7.5, at 30°C); 1.65 s-1 for phosphoenolpyruvate (isozyme NCgl2098 DAHP synthase, in 50 mM Tris-HCl buffer, pH 7.5, at 30°C)
Subunits: homodimer (2 * 42000, native isozyme NCgl0950 DAHP synthase, gel filtration); homodimer (2 * 50000, native isozyme NCgl2098 DAHP synthase, gel filtration)
Molecular weight: 40000 Da (isozyme NCgl0950 DAHP synthase, SDS-PAGE); 42000 Da (2 * 42000, native isozyme NCgl0950 DAHP synthase, gel filtration); 50000 Da (2 * 50000, native isozyme NCgl2098 DAHP synthase, gel filtration); 84000 Da (native NCgl0950 DAHP synthase, gel filtration)
Cloning: expressed in Escherichia coli BL21(DE3) cells
Purification: His-Bind protein chromatography

Yakandawala, N.; Romeo, T.; Friesen, A.D.; Madhyastha, S. Metabolic engineering of Escherichia coli to enhance phenylalanine production (2008), Appl. Microbiol. Biotechnol., 78, 283-291.
Organisms: Escherichia coli, Escherichia coli NST 37 / ATCC 31882
Substrates and products: phosphoenolpyruvate + D-erythrose 4-phosphate + H2O -> 2-dehydro-3-deoxy-D-arabino-heptonate 7-phosphate + phosphate [Escherichia coli, Escherichia coli NST 37 / ATCC 31882]
Cloning: expressed in Escherichia coli strain NSTCSRA [Escherichia coli]

Luttik, M.A.; Vuralhan, Z.; Suir, E.; Braus, G.H.; Pronk, J.T.; Daran, J.M. Alleviation of feedback inhibition in Saccharomyces cerevisiae aromatic amino acid biosynthesis: quantification of metabolic impact (2008), Metab. Eng., 10, 141-153.
Organisms: Saccharomyces cerevisiae
Substrates and products: phosphoenolpyruvate + D-erythrose 4-phosphate + H2O -> 2-dehydro-3-deoxy-D-arabino-heptonate 7-phosphate + phosphate
Inhibitors (-): L-tyrosine
Variants: K229L (the mutation eliminates the L-tyrosine sensitivity)

Okvist, M.; Sasso, S.; Roderer, K.; Kast, P.; Krengel, U. A novel noncovalent complex of chorismate mutase and DAHP synthase from Mycobacterium tuberculosis: protein purification, crystallization and X-ray diffraction analysis (2009), Acta Crystallogr. Sect. F, 65, 1048-1052.
Organisms: Mycobacterium tuberculosis
Natural substrates and products: phosphoenolpyruvate + D-erythrose 4-phosphate + H2O -> 3-deoxy-D-arabino-hept-2-ulosonate 7-phosphate + phosphate
Function: metabolism (initial step in the shikimate biosynthesis pathway, enhances the catalytic efficiency of chorismate mutase in a noncovalent enzyme complex)
Molecular weight: 51830 Da (expected mass, calculated from the 472 amino acids); 51830 Da (observed by ESI-MS)
Crystal structure: in complex with chorismate mutase, hanging-drop method, in 20 mM BTP, pH 7.5, 150 mM NaCl, 0.5 mM tris(2-carboxyethyl)phosphine hydrochloride, 0.2 mM phosphoenolpyruvate and 0.1 mM MnCl2, crystallization after 2 months with no ammonium sulfate and 0.1 M Tris-HCl, pH 7.9-8.0 and PEG 400 or glycerol
Cloning: expression of enzyme with affinity purification tagwith plasmid pKTDS-HN in Escherichia coli KA13
Purification: cells centrifuged and resuspended in 20 mM BTP (1,3-bis[tris(hydroxymethyl)methylamino]propane), pH 7.5, 150 mM NaCl, 0.5 mM TCEP (tris(2-carboxyethyl)phosphine hydrochloride), 0.2 mM phosphoenolpyruvate and 0.1 mM MnCl2, cell lysis with lysozyme and sonication, centrifugation, crude extract subjected to Ni-NTA agarose chromatography, elution with 250 mM imidazole in buffer, further purification by preparative FPLC HiLoad 26/60 Superdex 75 gel-filtration column

Sasso, S.; Okvist, M.; Roderer, K.; Gamper, M.; Codoni, G.; Krengel, U.; Kast, P. Structure and function of a complex between chorismate mutase and DAHP synthase: efficiency boost for the junior partner (2009), EMBO J., 28, 2128-2142.
Organisms: Mycobacterium tuberculosis, Mycobacterium tuberculosis H37Rv
Natural substrates and products: phosphoenolpyruvate + erythrose 4-phosphate + H2O -> 3-deoxy-D-arabino-hept-2-ulosonate 7-phosphate + phosphate [Mycobacterium tuberculosis, Mycobacterium tuberculosis H37Rv]
Inhibitors (-): phenylalanine (inhibition of the synthase-chorismate mutase complex, based on mutase activity measurements at 30°C, 50 mM BTP (1,3-bis[tris(hydroxymethyl)methylamino]propane), pH 7.5, 0.5 mM TCEP [tris(2-carboxyethyl)phosphine hydrochloride], 0.2 mM phosphoenolpyruvate, and 0.1 mM MnCl2) [Mycobacterium tuberculosis]; tyrosine (inhibition of the synthase-chorismate mutase complex, based on mutase activity measurements at 30°C, 50 mM BTP (1,3-bis[tris(hydroxymethyl)methylamino]propane), pH 7.5, 0.5 mM TCEP [tris(2-carboxyethyl)phosphine hydrochloride], 0.2 mM phosphoenolpyruvate, and 0.1 mM MnCl2) [Mycobacterium tuberculosis]
kcat/KM: 84 mM-1 s-1 for phosphoenolpyruvate (results within factor two of this otherwise published value, 30°C, 50 mM BTP (1,3-bis[tris(hydroxymethyl)methylamino]propane), pH 7.5 with 100 microM MnCl2, 240 microM D-erythrose-4-phosphate (saturating), less than 10 microM phosphoenolpyruvate, no influence of chorismate mutase concentration on activity) [Mycobacterium tuberculosis]
Function: metabolism (shikimate biosynthetic pathway, noncovalent binding to chorismate mutase enhances the mutase activity more than 100fold, 4 enzyme molecules sandwiched between the chorismate mutase dimers reposition the active site of the mutases) [Mycobacterium tuberculosis]
Molecular weight: 51830 Da (ESI-MS) [Mycobacterium tuberculosis]; 51830 Da (expected mass by calculation) [Mycobacterium tuberculosis]
Crystal structure: in complex with chorismate mutase, streak-seeding conditions in 20 mM BTP (1,3-bis[tris(hydroxymethyl)methylamino]propane), pH 7.5, 150 mM NaCl, 0.5 mM TCEP [tris(2-carboxyethyl)phosphine hydrochloride], 0.2 mM phosphoenolpyruvate, crystallization by 0.9 M ammonium sulfate, 100 mM Tris, pH 7.9 to 8.0, and 1 to 5% PEG 400 [Mycobacterium tuberculosis]
Cloning: N-terminally histidine-tagged enzyme is expressed in Escherichia coli KA13 [Mycobacterium tuberculosis]
Purification: Ni-NTA affinity chromatography followed by gel filtration, in 20 mM BTP (1,3-bis[tris(hydroxymethyl)methylamino]propane), pH 7.5, 150 mM NaCl, 0.5 mM TCEP [tris(2-carboxyethyl)phosphine hydrochloride], 0.2 mM phosphoenolpyruvate, and 0.1 mM MnCl2, ultrafiltration for concentration of enzyme [Mycobacterium tuberculosis]

Walker, S.; Cumming, H.; Parker, E. Substrate and reaction intermediate mimics as inhibitors of 3-deoxy-d-arabino-heptulosonate 7-phosphate synthase (2009), Org. Biomol. Chem., 7, 3031-3035.
Organisms: Escherichia coli
Natural substrates and products: phosphoenolpyruvate + D-erythrose 4-phosphate + H2O -> 3-deoxy-D-arabino-hept-2-ulosonate 7-phosphate + phosphate
Metals and ions: Co2+ (2fold lower inhibition by fosmidomycin with Co2+ as cofactor than with Mn2+ or Fe2+, no effect with sulfoenolpyruvate 7 as potential inhibitor); Fe2+ (2fold greater inhibition by fosmidomycin with Fe2+ as cofactor than with Co2+, no effect with sulfoenolpyruvate 7 as potential inhibitor); Mn2+ (2fold greater inhibition by fosmidomycin with Mn2+ as cofactor than with Co2+, no effect with sulfoenolpyruvate 7 as potential inhibitor); Zn2+ (no effect with sulfoenolpyruvate 7 as potential inhibitor)
Activators (+): enzyme uses divalent metal ion to activate a phosphorylated carbohydrate-like substrate
Inhibitors (-): (2R)-2-(phosphonooxy)propanoic acid (mimicking phosphohemiketal 2 (instable), competitive to substrate phosphoenolpyruvate); (2S)-2-(phosphonooxy)propanoic acid (mimicking phosphohemiketal 2 (instable), competitive to substrate phosphoenolpyruvate); (2Z)-3-phosphono-2-(trifluoromethyl)prop-2-enoic acid (trifluorinated phosphonate); (E)-2-methyl-3-phosphonoacrylic acid (most potent of the tested inhibitors mimicking intermediates in the reaction, vinyl phosphonate 4); 2-(phosphonomethyl)prop-2-enoic acid (mimics substrate phosphoenolpyruvate, and should be inert due to alkene structure but lacking an electron-donor, acts as competitive inhibitor); fosmidomycin (uncompetitive inhibitor, maximum level of inhibition after 10 min incubation, extent of inhibition dependent on the type of the metal cofactor, competitive inhibitor with respect to phosphoenolpyruvate); structure and reaction intermediate mimic inhibitors; sulfoenolpyruvate 7 mimics substrate phosphoenolpyruvate, sulfate exchanges phosphate ester, no inhibition up to a concentration of 10 mM
Ki: 0.0047 mM for (E)-2-methyl-3-phosphonoacrylic acid (buffer bis-tris-propane, 50 mM, pH 6.8, Mn2+, UV-visible spectroscopy at 232 nm, substrates phosphoenolpyruvate and D-erythrose 4-phosphate); 0.0088 mM for (2Z)-3-phosphono-2-(trifluoromethyl)prop-2-enoic acid (buffer bis-tris-propane, 50 mM, pH 6.8, Mn2+, UV-visible spectroscopy at 232 nm, substrates phosphoenolpyruvate and D-erythrose 4-phosphate); 0.035 mM for fosmidomycin (buffer bis-tris-propane, 50 mM, pH 6.8, Mn2+, UV-visible spectroscopy at 232 nm, substrates phosphoenolpyruvate and D-erythrose 4-phosphate); 0.049 mM for (2R)-2-(phosphonooxy)propanoic acid (buffer bis-tris-propane, 50 mM, pH 6.8, Mn2+, UV-visible spectroscopy at 232 nm, substrates phosphoenolpyruvate and D-erythrose 4-phosphate); 0.27 mM for 2-(phosphonomethyl)prop-2-enoic acid (buffer bis-tris-propane, 50 mM, pH 6.8, Mn2+, UV-visible spectroscopy at 232 nm, substrates phosphoenolpyruvate and D-erythrose 4-phosphate); 0.67 mM for (2S)-2-(phosphonooxy)propanoic acid (buffer bis-tris-propane, 50 mM, pH 6.8, Mn2+, UV-visible spectroscopy at 232 nm, substrates phosphoenolpyruvate and D-erythrose 4-phosphate)
Function: metabolism (catalysis of first step of shipmate pathway to aromatic amino acids)

Zhou, L.; Wu, J.; Janakiraman, V.; Shumilin, I.A.; Bauerle, R.; Kretsinger, R.H.; Woodard, R.W. Structure and characterization of the 3-deoxy-D-arabino-heptulosonate 7-phosphate synthase from Aeropyrum pernix (2012), Bioorg. Chem., 40, 79-86.
Organisms: Aeropyrum pernix
Substrates and products: phosphoenolpyruvate + D-erythrose 4-phosphate + H2O -> 3-deoxy-D-arabino-hept-2-ulosonate 7-phosphate + phosphate
Metals and ions: Zn2+ (enzyme contains 0.8 molar equivalents of Zn2+ per subunit)
Inhibitors (-): dipicolinic acid (1 mM, 1 h, 21% residual activity); EDTA (10 mM, 1 h, 21% residual activity); none of the downstream products of the shikimate biosynthetic pathway tested inhibits the activity of the enzyme
KM: 0.28 mM for D-erythrose 4-phosphate (pH 7.0, 60°C); 0.891 mM for phosphoenolpyruvate (pH 7.0, 60°C)
kcat: 1 s-1 for phosphoenolpyruvate (pH 7.0, 60°C)
Subunits: homodimer (2 * 30000, SDS-PAGE, 2 * 29159, calculated)
Molecular weight: 29159 Da (2 * 30000, SDS-PAGE, 2 * 29159, calculated); 30000 Da (2 * 30000, SDS-PAGE, 2 * 29159, calculated); 55400 Da (gel filtration)
pH optimum: 5.7 (at 60°C)
pH range: 7 (60°C, 40% of maximum activity)
Temperature optimum: 95 °C
Thermal stability: 90 °C (1 h, 50% residual activity)
Crystal structure: in complex with a manganese ion and phosphoenolpyruvate. Crystals contain a tetramer in the asymmetric unit. A water molecule occupies the presumed binding site for the phosphate group of 4-erythrose 4-phosphate
Cloning: expression in Escherichia coli
Purification: recombinant protein

Walker, S.R.; Jiao, W.; Parker, E.J. Synthesis and evaluation of dual site inhibitors of 3-deoxy-D-arabino-heptulosonate 7-phosphate synthase (2011), Bioorg. Med. Chem. Lett., 21, 5092-5097.
Organisms: Escherichia coli
Inhibitors (-): [(1E)-7-bromo-2-carboxyhept-1-en-1-yl]phosphonate (inhibitor based on vinyl phosphonate, designed to fit into the binding sites of both phosphoenolpyruvate and D-erythrose 4-phosphate substrates simultaneously. Competitive with respect to phosphoenolpyruvate); [2-carboxy-7-(phosphonatooxy)hept-1-en-1-yl]phosphonate (inhibitor based on vinyl phosphonate ratio Z:E enantiomer 1:1. Inhibitor is designed to fit into the binding sites of both phosphoenolpyruvate and D-erythrose 4-phosphate substrates simultaneously. Competitive with respect to phosphoenolpyruvate); [2-carboxy-7-(phosphonatooxy)hept-2-en-1-yl]phosphonate (inhibitor based on allyl phosphonate, ratio Z:E enantiomer 7:3. Inhibitor is designed to fit into the binding sites of both phosphoenolpyruvate and D-erythrose 4-phosphate substrates simultaneously. Competitive with respect to phosphoenolpyruvate)
IC50: 0.0036 mM for [(1E)-7-bromo-2-carboxyhept-1-en-1-yl]phosphonate (pH not specified in the publication, temperature not specified in the publication); 0.0053 mM for [2-carboxy-7-(phosphonatooxy)hept-1-en-1-yl]phosphonate (pH not specified in the publication, temperature not specified in the publication); 0.154 mM for [2-carboxy-7-(phosphonatooxy)hept-2-en-1-yl]phosphonate (pH not specified in the publication, temperature not specified in the publication)

Tzin, V.; Malitsky, S.; Ben Zvi, M.M.; Bedair, M.; Sumner, L.; Aharoni, A.; Galili, G. Expression of a bacterial feedback-insensitive 3-deoxy-D-arabino-heptulosonate 7-phosphate synthase of the shikimate pathway in Arabidopsis elucidates potential metabolic bottlenecks between primary and secondary metabolism (2012), New Phytol., 194, 430-439.
Organisms: Escherichia coli
Function: physiological function (expression of wild-type enzyme and phenylalanine-feedback insensitive mutant L175Q in Arabidopsis thaliana. Transgenic plants have comparable phenotypes and are fully fertile. The levels of shikimate, prephenate and Phe are higher in the different lines expressing the mutant enzyme than in the lines expressing the natural feedback-sensitive bacterial enzyme, and the control plants. Results imply that the bacterial enzyme is active in the transgenic plants and, similar to its operation in bacteria, the feedback insensitivity trait of the mutant enzyme is fundamental for enhancement of the flow of primary carbon metabolites via the shikimate pathway into the production of aromatic amino acids also in the plant)
Variants: L175Q (phenylalanine-feedback-insensitive mutant)
Application: agriculture (expression of wild-type enzyme and phenylalanine-feedback insensitive mutant L175Q in Arabidopsis thaliana. Transgenic plants have comparable phenotypes and are fully fertile. The levels of shikimate, prephenate and Phe are higher in the different lines expressing the mutant enzyme than in the lines expressing the natural feedback-sensitive bacterial enzyme, and the control plants. Results imply that the bacterial enzyme is active in the transgenic plants and, similar to its operation in bacteria, the feedback insensitivity trait of the mutant enzyme is fundamental for enhancement of the flow of primary carbon metabolites via the shikimate pathway into the production of aromatic amino acids also in the plant)

Bhattacharya, S.; Kumar, P. An insilico approach to structural elucidation of 3-deoxy-D-arabino-heptulosonate 7-phosphate synthase from Arabidopsis thaliana: hints for herbicide design (2012), Phytochemistry, 73, 7-14.
Organisms: Arabidopsis thaliana
Crystal structure: modeling of the three dimensional structure of the type II enzyme present in Arabidopsis thaliana and comparison with type I DAHPS. The enzyme belongs to the (beta/alpha)8 TIM barrel family. At the N-terminus of the Arabidopsis thaliana enzyme, there are three non-core helices, alpha0a (Ala72-Lys83), alpha0b (Ala94-Ala106) and alpha0c (Ala113-Val128), but no beta0, in contrast to the microbial type II DAHPS. Also, the (I/L)GAR motif in the type I DAHPS is substituted with xGxR in the case of type II DAHPS. A motif NK(/I)PGR(/K) is present in the sequences of type II DAHPS including At-DAHPS

Ma, N.; Wei, L.; Fan, Y.; Hua, Q. Heterologous expression and characterization of soluble recombinant 3-deoxy-D-arabino-heptulosonate-7-phosphate synthase from Actinosynnema pretiosum ssp. auranticum ATCC31565 through co-expression with Chaperones in Escherichia coli (2012), Protein Expr. Purif., 82, 263-269.
Organisms: Actinosynnema pretiosum subsp. auranticum, Actinosynnema pretiosum subsp. auranticum ATCC 31565
Substrates and products: phosphoenolpyruvate + D-erythrose 4-phosphate + H2O -> 3-deoxy-D-arabino-hept-2-ulosonate 7-phosphate + phosphate [Actinosynnema pretiosum subsp. auranticum, Actinosynnema pretiosum subsp. auranticum ATCC 31565]
Metals and ions: Ca2+ (0.1 mM, up to 500% of initial activity) [Actinosynnema pretiosum subsp. auranticum]; Co2+ (0.1 mM, up to 535% of initial activity) [Actinosynnema pretiosum subsp. auranticum]; Mn2+ (0.1 mM, up to 550% of initial activity) [Actinosynnema pretiosum subsp. auranticum]; Ni2+ (0.1 mM, up to 495% of initial activity) [Actinosynnema pretiosum subsp. auranticum]
Inhibitors (-): EDTA (2 mM, complete inactivation within 10 min) [Actinosynnema pretiosum subsp. auranticum]; substrate D-erythrose 4-phosphate is not inhibitory [Actinosynnema pretiosum subsp. auranticum]; phosphoenolpyruvate (pronounced substrate inhibition above 1 mM) [Actinosynnema pretiosum subsp. auranticum]
KM: 0.09 mM for phosphoenolpyruvate (pH 7.5, 30°C) [Actinosynnema pretiosum subsp. auranticum]; 0.43 mM for D-erythrose 4-phosphate (pH 7.5, 30°C) [Actinosynnema pretiosum subsp. auranticum]
kcat: 0.03 s-1 for D-erythrose 4-phosphate (pH 7.5, 30°C) [Actinosynnema pretiosum subsp. auranticum]; 0.032 s-1 for phosphoenolpyruvate (pH 7.5, 30°C) [Actinosynnema pretiosum subsp. auranticum]
kcat/KM: 0.069 mM-1 s-1 for D-erythrose 4-phosphate (pH 7.5, 30°C) [Actinosynnema pretiosum subsp. auranticum]; 0.35 mM-1 s-1 for phosphoenolpyruvate (pH 7.5, 30°C) [Actinosynnema pretiosum subsp. auranticum]
Specific activity: 0.0127 µmol/min/mg (pH 7.5, 30°C) [Actinosynnema pretiosum subsp. auranticum]
pI: 5.5 (predicted) [Actinosynnema pretiosum subsp. auranticum]
Cloning: expressed in soluble form by co-expression with chaperonins GroEL/GroES in Escherichia coli [Actinosynnema pretiosum subsp. auranticum]

Enzyme: EC 2.5.1.54: 3-deoxy-7-phosphoheptulonate synthase.
Wu 2003, Protein: recombinant enzyme
Furdui 2004, Protein: isoform AroG
Konig 2004, Protein: ARO4 (P32449)
Schofield 2004, Names used: DAH7PS
Rizzi 2005, Protein: expression in Escherichia coli [Mycobacterium tuberculosis, Mycobacterium tuberculosis H37Rv]
Williamson 2005, Names used: 3-deoxy-D-arabino-heptulosonate 7-phosphate synthase; DAH7P synthase
Walker 2006, Names used: 3-deoxy-D-arabino heptulosonate 7-phosphate synthase; DAH7P synthase
Wu 2006, Names used: 3-deoxy-D-arabino-heptulosonate 7-phosphate synthase [Bacillus subtilis, Porphyromonas gingivalis]; AroA(Q) [Bacillus subtilis, Porphyromonas gingivalis]; DAHPS [Bacillus subtilis, Porphyromonas gingivalis]
Sato 2006, Names used: 3-deoxy-D-arabino-heptulosonate 7-phosphate synthase; DAHPS
Helmstaedt 2005, Names used: 3-deoxy-D-arabino-heptulosonate 7-phosphate synthase; Aro4p; DAHP synthase
Ran 2007, Names used: 3-deoxy-D-arabino-heptulosonic acid 7-phosphate synthase; DAHP synthase
Liu 2008, Protein: strains ATCC 13032 and RES167
Liu 2008, Names used: DAHP synthase; NCgl0950 DAHP synthase (isozyme); NCgl2098 DAHP synthase (isozyme)
Yakandawala 2008, Names used: AroFFR [Escherichia coli]; DAHP synthase [Escherichia coli]
Luttik 2008, Protein: strain strain CEN.PK666-1C
Luttik 2008, Names used: DAHP synthase
Okvist 2009, Protein: aroG (O53512)
Okvist 2009, Names used: 3-deoxy-7-phosphoheptulonate synthase; DAHP synthase; MtDS
Sasso 2009, Protein: aroG (O53512) [Mycobacterium tuberculosis, Mycobacterium tuberculosis H37Rv]
Sasso 2009, Names used: 3-deoxy-7-phosphoheptulonate synthase [Mycobacterium tuberculosis]; DAHP synthase [Mycobacterium tuberculosis]; MtDS [Mycobacterium tuberculosis]
Walker 2009, Names used: 3-deoxy-D-arabino-heptulosonate 7-phosphate synthase; DAH7P
Zhou 2012, Protein: aroG (Q9YEJ7)
Zhou 2012, Names used: AroG; DAH7PS
Tzin 2012, Protein: aroG (P0AB91)
Bhattacharya 2012, Protein: DHS1 (P29976)
Bhattacharya 2012, Names used: DAHPS; DHS1
Ma 2012, Protein: O68903 [Actinosynnema pretiosum subsp. auranticum, Actinosynnema pretiosum subsp. auranticum ATCC 31565]
Ma 2012, Names used: aroF [Actinosynnema pretiosum subsp. auranticum]